bisphenol A (part 2 of 39)
Homo sapiens, Comparative Toxicogenomics Database, MeSH C006780

- WDR81, WDTC1, XPOT, XPR1, YARS1, YPEL2, ZC3H6, ZDHHC23, ZDHHC24, ZER1, ZFP2, ZFYVE1, ZFYVE26, ZHX2, ZKSCAN1, ZNF106, ZNF224, ZNF317, ZNF471, ZNF521, ZNF559, ZNF608, ZNF740, ZNF76, ZNF844, ZSWIM6, ZYG11B (PMID 29275510)
- ABI3BP, ABLIM1, ABR, ACSF2, ADAMTS15, ADAMTS4, ADCY1, ADCY2, ADIRF, ADRA2B, AFAP1L1, AGAP2-AS1, AGT, AGTR1, AHNAK2, AKAP19, ALG10, ALPK3, AMDHD2, ANKRD9, APLN, APOE, ARG2, ARHGAP6, ARHGEF3, ARL4C, ARRB1, AURKC, BBC3, BBS9, BHMT2, BTG2, C2, C2orf72, CAMK1D, CAPG, CASP1, CBX2, CCDC180, CCDC78, CCDC88A, CD9, CDCA7L, CES1, CFAP20DC, CHI3L1, CHI3L2, CHKA, CHRDL2, CHST6, CKMT2, CLGN, CLIC2, CLMN, CNTFR, COL14A1, COL6A3, CPA4, CPEB1, CPXM1, CSPG4, CTSK, CTSL, CYGB, CYP27A1, CYP4V2, CYTL1, DAB2IP, DCLK1, DHRS12, DIRAS3, DISP2, DMKN, DNM1, DNMT3B, DPP4, DRC11, DRP2, DTX1, DUSP6, EBF4, EDA, EEPD1, EFNA5, ENTREP2, EPB41, EPOR, ESPL1, ETV2, EVI2B, FABP3, FAM151B, FAM180A, FAM234B, FAM85A, FAM86B3P, FAM86FP, FBXO48, FDX2, FER1L6, FERMT1, FGGY, FKBPL, FMO1, FOXQ1, FTH1P11, FTH1P15, FTH1P4, FTLP2, GALNT12, GALNT16, GEM, GFOD1, GLDN, GLMP, GLRB, GLYCTK, GPNMB, GPRC5B, GPRC5C, GUCY1B1, HACE1, HAVCR2, HNRNPUL2-BSCL2, HOXA1, HOXA3, HSD17B14, HSD3B7, HTR2B, ICAM2, IFIH1, IL16, IL17RD, IL18R1, IL1RN, IL32, IL4I1, IL7R, INSYN2B, IRAK2, IRF4, ITGB3, ITPKB, JUP, KCNJ15, KCNK15, KHDRBS3, KHK, KIAA0513, KIAA1586 (PMID 27685785)
- KIAA1671, KIAA1755, KIF21A, KLB, KLF2, KTN1-AS1, LAMA1, LAMA3, LBP, LGALS12, LINC00235, LINC01060, LPIN1, LRRC32, LRRN4CL, LXN, MAFB, MBP, MCF2L, MFAP2, MGAT5B, MKLN1-AS, MMD, MRAP, MTMR11, MTSS1, MUSK, MYO1F, NDRG2, NDUFA6-DT, NDUFAF4, NES, NHSL2, NHSL3, NIBAN1, NMB, NPR1, NTRK2, NUDT14, NUTM2A, NYAP1, OMG, P4HA3, PCBD2, PCDHGB3, PDPN, PGAP4, PGBD5, PHYHD1, PIANP, PIP4P2, PKD1L2, PLAU, PLCL1, PLK2, PLPP2, PLXDC1, PLXNC1, PNMA6A, PPM1L, PPP2R1B, PRKG2, PRR29, PRUNE2, PRXL2A, PTGES, PTN, RAB33A, RAB3IL1, RAB7B, RAD51B, RAMP2, RBFADN, RCAN2, RENBP, REPS2, RFTN2, RGS2, RHOU, RND3, ROM1, RPL7P23, RPS3P6, RRAGD, RSPO3, RTN4RL2, SBSN, SCD, SCDP1, SDC1, SERINC5, SETDB2, SGK1, SH2D3C, SH3PXD2B, SLC16A13, SLC19A3, SLC25A35, SLC29A2, SLC2A4, SLC43A1, SLC43A3, SLC66A1LP, SLC6A15, SLC7A8, SMIM29, SPOCD1, SPTLC3, SRGAP3, ST6GAL1, ST7-AS1, STARD10, STARD8, STON2, STX3, SUGT1P3, SVIL, SYT7, TBC1D2, TCEA3, TEKT3, TENM4, TIGD7, TM4SF1, TMEM132B, TMEM140, TMEM170B, TMEM37, TNFAIP6, TIPE3, TNFRSF14, TNIK, TRERF1, TRIM67, UAP1L1, UBASH3B, UBE3D, VASH2, VAT1, VWF, WDR86, YWHAZP2, ZBTB12, ZFP69B, ZNF124, ZNF17, ZNF230, ZNF433, ZNF658, ZNF805 (PMID 27685785)
- ZNF852, ZSCAN5A (PMID 27685785)
- A1BG, ABRACL, ABTB1, ACACA, ACBD6, AGAP3, AMZ2P1, ANKRD42, ANXA4, ARIH1, ASAP2, ASNSD1, ATAT1, ATP5MJ, AVPI1, BCDIN3D, BLOC1S3, BNIP2, C8orf82, CBX7, CCDC124, CCDC9B, CCM2L, CCSAP, CD276, CDKN2D, CELF2, CENATAC, CHCHD7, CHMP5, CNIH3, COLGALT1, COPZ1, CRIPT, CTBP1-DT, CUL3, CYP20A1, CYTH3, DEF8, DENND4C, DERA, DET1, DHRS4L2, DHRSX, DHX34, DIABLO, DNAAF5, DNPH1, DPH5, DUS3L, EBLN2, EDEM3, ELL2, EXOC7, FADS1, TSLIG3C, FLCN, FTH1, FTL, FUT8, G3BP2, GDF15, GEMIN6, GNPTG, GOLGA2P7, GPCPD1, GPSM1, GRAMD4, GSTO1, GTF2A2, GTPBP8, HCG18, IAH1, IMP3, ING4, INSIG1, INTS13, INTS9, JMJD4, KCTD1, LBR, LDLR, LHFPL2, LPGAT1, LRRC20, LRRC49, LUZP6, LY96, LYPLAL1, LZTFL1, MAGOHB, MAN1C1, MARCKSL1, MARF1, MCRIP1, MDH1, MED9, MEF2D, MID1IP1, MIDN, MINDY1, MKNK2, MLLT1, MOB3A, MORN2, MRPL36, MRPS10, MRPS25, MTERF4, MTMR14, MXI1, NAA50, NADSYN1, NAXE, NCAPH2, NDUFA6, NDUFAF8, NDUFB4, NDUFS3, NETO2, NPC2, OGFOD2, OLFML2A, P3H4, PAAF1, PABIR2, PANK3, PARL, PELI1, PGLS, PGPEP1, PHF2, PIGX, PLEKHO1, PLIN2, PLXND1, PNMA1, PNRC1, POLR1G, POP5, PPM1B, PPP1R12B, PRKRIP1, PROSER1, PRPF18, PTPRK, QSER1, RAB21, RAD54L2, RARS2 (PMID 25047013)
- RBM34, RER1, RETREG2, RHOQ, RHOT2, RNASEK, RNF141, RPL22, RPL23AP53, RPL23AP7, RPL32P3, RPS10, RPS12, RPS15A, RPS28, RTL5, SAE1, SARAF, SAV1, SEC14L1, SH2B2, SH3YL1, SHISA5, SKIC3, SLC25A1, SLC25A19, SLC38A12, SLC48A1, SLC6A10P, SNRNP27, SNURF, SNX12, SOBP, SP100, SPECC1, SPON2, SPSB3, SQLE, SQOR, SREBF1, SRGAP2, STMP1, TATDN2, TBC1D2B, TFIP11, TIMM8B, TLNRD1, TMED2, TMEM107, TMEM98, TMSB4X, TMX3, TNPO3, TOM1, TOX2, TP53TG1, TRAM2-AS1, TRIM33, TRIM41, TRIP12, TST, TTC1, TUBA1C, TUBB, UBE2D4, UFD1, VMA22, VPS26A, VPS37C, VPS37D, WDR26, WIPI1, YEATS2, ZBTB21, ZNF252P, ZNF362, ZNF37A, ZNF616, ZNF845, ZSCAN29 (PMID 25047013)
- ABCA10, AKR1E2, ALKAL2, ANKRD30BL, ANKS1B, ASAH2, BHLHE40-AS1, BMP8A, BORCS5, BTBD18, C14orf39, CA9, CALR3, CATIP, CD99P1, CDH23, CECR2, CFAP53, CH25H, CIB3, CIMAP3, CLEC1A, COL28A1, CSNK1G2-AS1, CXCL5, CYB5R5, DBIL5P2, DEFB129, DGCR11, DISP3, DNAH1, DNAJA4, DSCAML1, DUSP19, EPPK1, ERCC6L2-AS1, FAM47E, SACK1B, FBF1, FBXL19-AS1, FBXW10B, FEZ1, FGFBP2, FLT1, FLT3, FOXL2NB, FOXO4, GAGE8, GFRA3, GOLGA6L4, GOLGA7B, GOLGA8N, GPR173, GPR34, GPRC5D-AS1, GREP1, GRIN2C, GRM3, H1-10-AS1, H2BC6, HK3, HLF, HOXB3, HSFX1, HTR1D, IL19, ITGB1BP2, ITGB4, JHY, KANSL1-AS1, KCNMB1, KDF1, KDM7A-DT, KISS1R, KLF1, KLHL15, LCDR, LDLRAD4, LHX4-AS1, LIN28B, LINC00397, LINC00460, LINC00515, LINC00578, LINC00632, LINC01145, LINC01311, LINC01473, LINC01518, LINC01711, LINC02072, LNCAROD, LRP4-AS1, LYZL2, MAGI2, MEG9, METAP1D, MFAP5, MGARP, MIAT, MIATNB, MIR4453HG, MYL11, MYRF, ASPNAT, NDST3, NEUROD2, NIPAL2, NMI, NPFF, PADI1, PAPSS2, PAX5, PCAT1, PDE4C, PDE4D, PDGFA-DT, PDZK1P1, PHETA2, PLA2G4A, PLAAT2, PMEL, POGLUT3, PRELP, PRSS54, PSMG3-AS1, PSORS1C3, PTCD2, QTGAL, RAET1K, RBPMS-AS1, RDH16, RNASEH2B-AS1, RND2, RSPH3, RTP4, RWDD2A, SCARNA12, SCHLAP1, SH3TC2, SHOX, SLC16A12, SLC1A1, SLC22A4, SLC25A27, SLC26A7, SLC38A5, SLC41A2, SLC44A3, SLC4A8 (PMID 31715268)
- SLC51A, SLC52A3, SMARCA1, SNORA25, SNORA36A, SNORA41, SNORA79, SNORA80E, SNORD35A, SNORD42B, SORBS1, SPARC, SRGN, SSR4P1, STX17-DT, SUPT20HL1, SYP, TCAF2P1, TGFB2-AS1, THAP9, THRB, TLR1, TM4SF1-AS1, TMEM151B, TPI1P3, TPTE2P5, TRAPPC11, TRDMT1, TSC22D1-AS1, TTC7B, TUBA3E, TUBAL3, ULK4, UNC5A, USP46-DT, VEGFC, WASF1, WASIR2, WHAMMP2, WWTR1-AS1, ZBTB18, ZC2HC1C, ZDHHC11, ZNF141, ZNF235, ZNF441, ZNF491, ZNF567, ZNF572, ZNF674-AS1, ZNF69, ZNF737, ZNF79, ZSCAN16-AS1, ZSWIM5 (PMID 31715268)
- PRXL2C, ACOX3, ACVRL1, ADARB1, ADGRB2, AGAP4, AHDC1, ALG2, AMACR, AMZ2, ANKRD28, AP4B1, ARHGEF16, ARHGEF9, ASAP1, ATF3, ATP5PB, BCL9L, PRMT2IP, C1orf52, CFAP20DC, CAMK4, CBFA2T3, CD33, CDRT4, CEBPD, CEP128, CEP44, CLK1, CMTM3, CORO1B, CPSF6, CUL4B, CXXC4, DCTN2, DENND4B, DEPDC5, DGKZ, DMXL1, DPF2, DSP, EIF3C, ENHO, EYA3, PSME3IP1, TENT5A, SACK1H, LRATD2, FAM86C1P, FASTKD1, GABPB2, GKAP1, GNB1, GON4L, GPC3, GPR157, GRK6, HGH1, ZNF875, HPCAL4, HROB, HSD17B7, ILDR1, ITSN2, KAT6A, KBTBD8, KHNYN, KIAA1217, KRIT1, KRT15, KRT17, KRT18, KRT19, KRT8, LINC02693, LIPG, LPAR3, LYAR, M1AP, MAGEA2, MAL2, MAP2K2, MARVELD2, MBNL2, MBTD1, MGA, MSRB3, MST1R, MYO9B, NABP2, NACC2, NCKIPSD, NEURL1B, NFU1, NPM2, NR5A2, NVL, PACSIN1, PARD6B, PHF20L1, PITPNA, PITX1, PKN1, PLEKHH2, POLM, POLR2A, PPIL2, SLC66A1, PRKCE, PRKD1, PSMC2, PTP4A2, RAB3GAP1, RAP1GAP2, RASSF4, RASSF8, RBFOX2, RDM1, RECQL, RGCC, RIN3, RND1, RNF130, RNF38, RREB1, RSBN1, RSRC1, SC5D, SCAF11, SCAF8, SERPINB8, SLC25A46, NHERF2, SMUG1, SORT1, SPRYD7, SRMS, ST6GALNAC6, STON1, SYNRG, SYT12, SYTL4, TRIM28, UBA52, UBALD2, UBE3C, URGCP, USP37, VEPH1, WDR89 (PMID 36232920)
- WNK2, ZMYND11, ZNF138, ZNF16, ZNF329, ZNF358, ZNF436, ZNF473, ZNF48, ZNF501, ZNF618, ZNF714, ZNF81 (PMID 36232920)
- ADAR, ADD1, ADGRL1-AS1, ADSS2, AKAP5, AKIRIN2, AKT2, ALDH7A1, ALMS1-IT1, ANP32A, ARFGAP1, ARHGEF7, ATP5F1A, ATXN2L, BCAP31, C5, CBL, CBS, CCDC6, CCHCR1, CCND2, CD46, CDKL5, CIZ1, CMTM4, CNN1, COA1, COG7, COPS7B, COX10, CPSF3, CRKL, CTDNEP1, DCTN4, DDX1, DDX20, DDX3X, DNAJC7, DOC2A, DOCK9, DUSP16, DUSP4, EIF3B, EIF5B, ENSA, EPG5, ETV3, EXD3, FADS3, FEM1C, FER, FOXK2, FXR1, GAK, GATAD1, GLMN, GLS, GTF2H2, GTF2I, GTF2IP1, GTF3A, HBP1, HERC1, HNRNPM, HRK, HSPA8, HSPA9, HSPD1, HYPK, IFT172, INO80D, KCMF1, KHSRP, KNTC1, LMAN1, LMBR1L, LRRC58, LSP1P4, LUC7L, MARK3, MARS1, MIIP, MIR1285-1, NADK2-AS1, NAF1, NF1, NFASC, NHLH1, NKTR, NR2F6, NTPCR, ORC4, OTUD1, PAFAH1B1, PARP2, PAXBP1, PCID2, PCNP, PHTF2, PKD1P4, PLAG1, PLEKHA1, PPM1A, PPP1R15B, PRMT2, PRPF3, PRPF8, PURPL, RBM3, RELN, RIMS3, RNF167, ROCK1, RPL23AP92, RPSAP52, SAAL1, SAFB, SART1, SCARB2, SCT, SEMA4B, SERPINH1, SKIC2, SLC25A3, SLC7A1, SLTM, SMG1P4, SMG1P6, SNORA28, SNRPA1, SPCS3, SSBP1, ST7L, SUCLG1, TAF1D, TAS2R10, TBC1D24, TBC1D31, TBL1XR1, TCF25, TFAP4, THOC1, TIAL1, TRAF3IP2-AS1, TRNAU1AP, TSSK5P, TUBA1A, U2SURP, UBALD1, UBE2A (PMID 33670352)
- UBFD1, UGCG, USP3, VARS1, ZC3H14, ZC3H15, ZMAT3, ZNF445, ZNF503, ZNNT1, ZSCAN9, ZXDA, ZXDB (PMID 33670352)
- ABCC13, AGR2, AP1S2, APOBEC3B, AREG, ARL3, ASPM, ATAD2, AURKA, AURKB, BIRC5, BUB1B, CA12, CCNA2, CCNB2, CDC20, CDC45, CDC6, CDK1, CDK2, CDT1, CENPA, CENPF, CENPN, CENPU, CHEK1, CHSY1, CKS1B, CLIC6, COL12A1, CPAP, CTPS1, CYP1A1, CYP1B1, DAD1, DEPDC1B, DHRS2, DTL, DTYMK, EBP, ECT2, EMP2, FANCI, FBXO32, FBXO5, FEN1, FKBP4, GFRA1, GGH, GINS1, GINS2, GMNN, GREB1, H2AX, H2AZ1, HADH, HMGB2, IGFBP4, ILF2, ITPK1, KAT14, KIF11, KIF14, KIF15, KIF20A, KIF23, KIF4A, KPNA2, MAD1L1, MASTL, MCM10, MCM2, MCM6, MCM7, MELK, MLF1, MPHOSPH9, MYBL2, MYC, NCAPD2, NCAPG, NDC80, OLFM1, OLFML3, PBK, PCLAF, PCP4, PLK4, PLOD1, PPP2R2C, PRC1, PRIM1, PTGER3, RACGAP1, RAD51, RAD51AP1, RAD51C, RNASEH1, RRM2, SAC3D1, SFXN2, SLC39A8, SMC2, SMC4, STC2, STMN1, TACC3, TFF3, THBS1, TK1, TMEM38B, TMEM97, TMPO, TOP2A, TPM3, TRIP13, TUBB6, TYMS, UBE2C, UBE2T, UHRF1, UNG, ZNF703, ZWINT (PMID 16474171)
- ABHD2, ANKRD40, APH1B, ARF3, ASMTL, ASTN2, BLOC1S1, CCND1, CISH, CLEC3B, CPT1A, CREB3L1, CTPS2, CYB5A, EGLN2, EID1, ERLIN2, EVL, FGFR1, FOXN3, G6PC3, JPT2, MAGED2, MCCC2, MOCS1, MOCS2, MRPS14, MXD4, NDUFA2, NDUFC1, NR2F2, OS9, PATZ1, PBX1, PCBP2, PDE4DIP, POLR3K, PPT1, REEP5, RHOB, RHOBTB2, RNASEL, RPS27L, RUNX1T1, SALL2, SMARCC2, SNF8, ST13, ST3GAL1, TARBP2, TBX3, TRIM8, UBE3B, VIPR2, WFS1 (PMID 20678512)
- ADAMTS9, ALPG, ANAPC1, ANO1, BNIP1, CA2, CABLES1, CAPN9, CARS1, CHAC2, CORO1C, DHRS3, EPB41L2, ERCC3, ESPN, ETNK2, FOXD1, G0S2, GALNT4, GDPD5, GLRX2, GPR142, HES2, HIVEP1, IMPDH2, IPO13, KCNF1, KCTD20, MET, MLPH, NFKBIB, NRIP1, PDCD7, PKM, PLPPR2, PLXDC2, PRDM14, PRKAR2A, MAK16, RTL10, S1PR3, SF3B5, SLC1A5, SLC31A1, SLCO2A1, TBC1D7, TFPI2, TGFA, TSKU, ZKSCAN2, ZMYM3 (PMID 19371625)
- ALDH1A3, ARHGAP11A, BARD1, BCO1, BID, BOLA3, BRCA1, BRCA2, BRCC3, CCDC80, CD24, CEACAM1, DDX52, EEF2KMT, ERBB3, FN1, GDA, HDAC8, ID2, MALL, MCUR1, MUC1, MUC16, MUC20, MYCBP, NT5E, NUP98, PLAAT4, PPME1, RARRES1, RBBP8, RPL27A, SHC4, SLC52A2, SYNCRIP, TIAM1 (PMID 22576693)
- ABHD11, ALPP, ANKRD30A, CAPS, CARD10, CILP, CKB, CTRB1, CTRB2, DEGS2, DEPTOR, DOK7, ESPNP, KAZN, KCNJ5, MMP17, MYO18A, NARF, NPIPB3, NRTN, PIPOX, PLAT, PPP1R1B, QSOX2, SLC16A3, SLC6A6, SLC7A5, SLC7A5P1, SLC7A5P2, SLIT3, SNORA4, TACSTD2, TNFRSF25, VASN (PMID 23019147)
- ARHGAP26, BEND3, CDCA7, ERG, ERICH3, HPDL, LONRF2, MGAT3, MIR3934, MIR590, MIR636, MIR6806, MIR6879, MTHFD2P7, NCR3LG1, NPY1R, NXNL2, PDGFRL, PLCB1, PNPT1P1, PPARGC1B, PPP1R1A, PUS7, RASGRP1, RIMS4, RRS1, RUBCNL, SEZ6, SLC19A2, SLC22A3, SLITRK4, TSEN2, ZNF239, ZNF485 (PMID 36828454)
- ADGRA2, AGXT2, ATE1, CA11, CAV1, CBLN1, CEACAM3, CHM, CLSTN3, EIF4E2, EVPLL, FAS, GHRH, GLIPR2, HAPLN3, HCAR3, MINPP1, MYL3, OTUD7A, PLAC8, SEC61G, SERPINB9, SLC11A1, SLC1A7, SLC20A2, SLFNL1, SPEF1, SPRED1, SULT1C4, TMEM45B, TPMT, TTLL9, UGT2B10 (PMID 32028606)
- ADGRL4, CBR3, DLL4, GALR1, GBX2, GOLGA6D, GPR87, HMX2, IL17C, ISLR2, ITK, KCNA2, LINC00622, LPAR6, MAP3K20-AS1, OR7A19P, RIMBP2, RNU6-4P, RNU6-6P, SLA, SNORA9B, SUCLA2-AS1, TLR4, TMEM196, TNS2, MT-TW, UNC5C (PMID 33476716)
- AKT1, ALYREF, BRD1, CLPTM1L, CSF3, CXCL1, DUS1L, GSK3A, HMGA2-AS1, IRAK1, LIF, LIMK1, LRP8, MPRIP, MYO1B, NACC1, NCS1, NIBAN2, NUP58, PLXNA2, PMEPA1, SAA2, SDC3, SEPTIN9, SF3A2, WSB2 (PMID 38568856)
- ADORA1, CCDC144BP, CELSR2, EFNA1, FMN1, HSPA13, IER3, IRAK1BP1, JUN, KCNK6, ONECUT2, PRLR, RN7SK, RPPH1, RUNX2, SLC7A2, SNAI3-AS1, SNORD3A, SNORD3B-2, TAPBP, TBC1D3K, ARHGAP42, TSPAN9, ZNF460, ZNF483 (PMID 32387340)
- ANKRD18A, CGNL1, GBP5, HTRA1, LAPTM5, LCN2, MARCKS, MMP7, MPZL2, P2RY6, PPP1R14C, PSME2P2, RASSF6, SAT1, SOX9, SPP1, STC1, TCIM, THBD, TMEM47, TNFRSF11B, TNFSF10 (PMID 29718440)
- AKAP17A, BEX2, COL11A1, CRELD2, DNAJB11, FTSJ1, GREM1, ID1, ID3, KIF1A, MANF, NOL7, NPPB, NPR3, NPW, OLR1, RRP1B, SDF2L1, STOX2, TRIB3, TUB (PMID 25912373)
- ANXA2, CCKBR, EEF1A1, GCDH, HOXC5, HSP90AB1, HSPB1, IFI30, MPP2, MYB, NFYC, PIP5K1A, PRKDC, PRPF19, RPSA, SMS, TLX2, UBB, WAS (PMID 15223131)
- AZIN1, BMPR1B, BTG1, CCN6, CD44, IGF1, KLK3, LAMC1, MEF2C, NODAL, NRCAM, RCAN1, TENM2, TIMM8A, VEGFD (PMID 18007998)
- CEMP1, GCOM1, LTA, MX2, MYCL, SH3BGR, SMIM11, TBC1D3D, TBC1D3H, TEX19, TICAM2, TIGIT (PMID 37244401)
- ATP6V1C2, DPYSL3, NALF2, NKX3-1, OR51A7, PNPLA8, RHO, SGO1, SLC6A4, SLC8A3, WDR76 (PMID 23146750)
- MIR106A, MIR106B, MIR146A, MIR155, MIR16-2, MIR20A, MIR21, MIR26B, MIR29A, MIR335, MIR376C (PMID 20417706)
- APEX1, CCNE1, CDK6, CHEK2, CYBB, LIG4, NHEJ1, NOX1, NOX4, XRCC4 (PMID 36633214)
- HDAC4, HDAC7, SETD2, SETD3, SETD6, SETMAR, SIRT5, SIRT7, SUV39H1, THRA (PMID 32030086)
- JAK2, MYB-AS1, MYBL1, PDZK1, RAPGEFL1, RCL1, RET, SGK3, SIAH2 (PMID 28711546)
- MIR1275, MIR149, MIR1915, MIR222, MIR320A, MIR638, MIR663A, MIR93, PDCD4 (PMID 22403704)
- ARID2, ATM, KAT5, POT1, SMG7, TEN1, TERF2IP, UPF2 (PMID 36572933)
- BCL2A1, CASP4, CD27, DAPK1, TNFRSF18, TNFRSF1B, TNFRSF9, TP53BP2 (PMID 33312107)
- CALR, CXCL8, DDIT3, GPAM, ICAM1, MLXIPL, MMP14, PPARD (PMID 25619500)
- CCNE2, MIR107, MIR141, MIR193B, MIR200C, MIR205, MIR221, MIR423 (PMID 28238728)
- BSN, ERCC5, H6PD, PPP1R3E, PTCD1, SLC1A4, TRIM66 (PMID 24901218)
- DNMT1, EHMT2, HAT1, KMT5A, PRDM2, SETD1A, SIRT1 (PMID 28765096)
- APOB, MIR122, MIR34A, MTTP, SCD (PMID 28483554)
- CACNA1C, CIDEC, HP, IPO4, POU2F3 (PMID 17989879)
- CCL13, CCL20, CD36, IL18, LEP (PMID 25878060)
- CITED2, MAOA, SLC6A14, TFF1, TGFB3 (PMID 11331657)
- AFP, PECAM1, SOX17, TBXT (PMID 27271280)
- ATF4, ATF6, EIF2AK3, ERN1 (PMID 38134982)
- CCL2, HSPA5, NFKB1, VCAM1 (PMID 25333893)
- CEBPA, CEBPB, CFD, FABP4 (PMID 24418828)
- CYP11A1, CYP17A1, HSD17B1, HSD3B1 (PMID 34537452)
- DNM1L, MYH7B, MYL4, NPPA (PMID 31830493)
- ESRRG, MLH1, RPA1, SPO11 (PMID 22121209)
- GJA1, KDR, NOS3, VEGFA (PMID 22045264)
- HMOX1, NFE2L1, NFE2L2, NQO1 (PMID 23360430)
- IFNG, IL1B, IL4, PTGS2 (PMID 19415476)
- ITGB2, NCF1, NCF2, SPI1 (PMID 14555285)
- PEG10, PIM1, POLR3G, SNORD99 (PMID 34831106)
- AMH, CDK4, RAB31 (PMID 21826169)
- ATG12, ATG14, BECN1 (PMID 34439521)
- BLM, MCM5, MYT1 (PMID 17268063)
- BMI1, KIT, XPO5 (PMID 37610061)
- CDC20B, HIF1A-AS3, VSX2 (PMID 36126549)
- CERS2, SPTLC1, TGFB1 (PMID 39809339)
- CGA, CYP19A1, HSD11B2 (PMID 25784278)
- CYP2A6, CYP2B6, CYP2C9 (PMID 26196221)
- DPPA5, KLF4, OVOL1 (PMID 37834465)
- EIF4B, EIF4E, PIK3R1 (PMID 21890461)
- ENG, HDAC6, THY1 (PMID 26546977)
- ERV3-1, ERVFRD-1, ERVW-1 (PMID 31278978)
- FOXC1, H2BC11, IRS1 (PMID 16029874)
- HIF1A, LDHA, SLC2A3 (PMID 37080528)
- LEFTY1, MMP3, PRL (PMID 26604029)
- MMP2, MMP9, TIMP2 (PMID 19956873)
- NPPC, SERPINE1, TIMP1 (PMID 31230753)
- SNAI1, SNAI2, VIM (PMID 25690688)
- SUMO2, SUMO3, UBE2I (PMID 30426790)
- ABCB1, UGT1A1 (PMID 22214767)
- ABCC2, ABCC3 (PMID 18634814)
- ANGPTL4, PDK4 (PMID 34627044)
- APAF1, CYCS (PMID 38421590)
- AR, EGR3 (PMID 15159206)
- BAX, CASP3 (PMID 30036487)
- BCL2, PCNA (PMID 15461258)
- CASP10, CASP9 (PMID 30841469)
- CCN2, EGR1 (PMID 22552965)
- CCNH, KRAS (PMID 36982678)
- CSNK2A1, CSNK2B (PMID 30809271)
- E2F1, MCM4 (PMID 33516137)
- ESR1, ESR2 (PMID 12737316)
- GSDMD, NLRP3 (PMID 35439536)
- HSD11B1, LPL (PMID 23090578)
- HSPB8, UGT2B15 (PMID 23524099)
- IMPA1, MALAT1 (PMID 38354435)
- ITGA2, XBP1 (PMID 36306618)
- KRT5, SLC39A6 (PMID 26363213)
- MCM3, PRSS23 (PMID 22494775)
- PIK3CA, SP1 (PMID 29783106)
- POMZP3, WDR3 (PMID 22574217)
- SOD1, SOD2 (PMID 32023790)
- TET2, TET3 (PMID 31601247)
- ACE (PMID 27622962)
- ACHE (PMID 30238673)
- ADARB2 (PMID 28704378)
- APOA4 (PMID 27322340)
- ATG7 (PMID 37257343)
- BCL2L1 (PMID 26320837)
- BRS3 (PMID 38302795)
- CASP2 (PMID 36235125)
- CASP7 (PMID 38736411)
- CCN5 (PMID 10944450)
- CDH2 (PMID 24997338)
- CDKN1A (PMID 31470548)
- CDKN3 (PMID 35429799)
- CEP350 (PMID 27998958)
- CRH (PMID 22564983)
- CTNNB1 (PMID 34602561)
- CXCL12 (PMID 22549810)
- CXCL6 (PMID 28736254)
- CYP11B1 (PMID 26751127)
- CYP3A4 (PMID 15650019)
- DGAT1 (PMID 36670177)
- DNMT3A (PMID 32105160)
- EGF (PMID 30022450)
- EPCAM (PMID 27740625)
- ESRRA (PMID 21831745)
- EZH2 (PMID 21761357)
- FASN (PMID 27014939)
- FOS (PMID 20875696)
- GOLPH3 (PMID 38828452)
- GPER1 (PMID 32325111)
- GPER1 (PMID 28882636)
- GYS2 (PMID 31121516)
- HOTAIR (PMID 24533973)
- HOXA10 (PMID 16632680)
- HOXB9 (PMID 27182052)
- HOXC6 (PMID 25725483)
- IGF1R (PMID 23810794)
- IGFBP1 (PMID 21273127)
- IKBKB (PMID 33625709)
- IL6 (PMID 20499049)
- CXCL8 (PMID 39059691)
- INSIG2 (PMID 32175033)
- IRS2 (PMID 29721103)
- ITGB1 (PMID 25534675)
- KDM2A (PMID 37315367)
- LEPR (PMID 22343039)
- LUM (PMID 28951153)
- MAP3K12 (PMID 25143472)
- MATN2 (PMID 27177772)
- MGP (PMID 28591870)
- MIR19A (PMID 24831732)
- MIR429 (PMID 33419253)
- NANOG (PMID 24424067)
- NFATC2 (PMID 31714645)
- NOS2 (PMID 36336871)
- NPC1L1 (PMID 28057006)
- NR1H3 (PMID 31778932)
- NR1I2 (PMID 36893891)
- PAX8 (PMID 23238275)
- PGR (PMID 10411312)
- POU5F1 (PMID 27551335)
- PPARA (PMID 32763284)
- PPARD (PMID 37715983)
- PPARG (PMID 20064783)
- PPARGC1A (PMID 35597549)
- RELA (PMID 27522653)
- RETN (PMID 27187765)
- SLC2A1 (PMID 24349194)
- SOX2 (PMID 28244015)
- STAR (PMID 31075703)
- STAT3 (PMID 21909620)
- TERT (PMID 15368248)
- TNF (PMID 19769995)
- TRP63 (PMID 37690528)
- TSLP (PMID 32012983)
- UCP2 (PMID 32623698)
- WDR5 (PMID 33022573)

Bisphenol A results in decreased methylation of gene:
- AAAS, AADACP1, AAK1, LMTK1, ABCA12, ABCA4, ABCC4, ABCD2, ABCF1, ABCG1, ABHD1, ABHD15, ABHD16A, ABHD17A, ABHD8, ABL1, ABLIM2, ABR, ABRACL, ACAA2, ACAD11, ACAD8, ACAN, ACER2, ACER3, ACKR2, ACO1, ACO2, ACOT11, ACOT6, ACOT7, ACP4, ACSF3, ACSL3, ACSM6, ACSS2, ACTG1P17, ACTN4, ACTR3B, ACTR6, ACY3, ADA, ADAD2, ADAM21, ADAM5, ADAM8, ADAMDEC1, ADAMTS16, ADAMTS17, ADAMTS2, ADAMTS8, ADAP1, ADARB2, ADAT1, ADCY1, ADCY3, ADCY4, ADCY9, ADD3, ADGB, ADGRA1, ADGRA3, ADGRD1, ADGRD2, ADGRF3, ADGRG1, ADGRV1, ADIPOR2, ADK, ADORA2B, ADORA3, AFAP1L2, AFG1L, AGBL1, AGPAT3, AGPAT5, AGTR1, AHCTF1P1, AHDC1, AHR, AIFM1, AJM1, AK8, AKAP11, AKAP13, AKAP6, AKAP7, AKAP8, AKR1C1, AKR1C2, AKR1D1, AKR7A2, AKT2, ALAS2, ALDH1A2, ALDH2, ALDH3A1, ALG1, ALG13, ALKAL1, ALKBH2, ALOX12P2, ALX4, AMBRA1, AMOTL1, AMPD3, ANAPC16, ANGPT4, ANGPTL2, ANGPTL4, ANK3, ANKDD1A, ANKDD1B, ANKRD11, ANKRD13B, ANKRD17, ANKRD2, ANKRD29, ANKRD33B, ANKRD50, ANKRD53, ANKS1B, ANKZF1, ANLN, ANO2, ANO4, ANO7, ANP32CP, ANXA11, AOC1, AP1S3, AP2A2, AP3S1, AP4E1, AP4S1, APBA1, APBB1IP, APC, APCDD1, APOA5, APOBEC3A_B, APOBEC3D, APOBEC3G, APOC1P1, APOLD1, APOO, APP, APPL1, APTR, AQP1 (PMID 31601247)
- AQP2, AQR, ARFGAP3, ARHGAP21, ARHGAP22, ARHGAP29, ARHGAP42, ARHGAP44, ARHGAP45, ARHGAP6, ARHGEF1, ARHGEF10L, ARHGEF12, ARHGEF16, ARHGEF37, ARHGEF9, ARID3A, ARIH2, ARL13B, ARL15, ARL4A, ARL8A, ARMC9, ARMCX5, ARMH3, ARMH4, ARRB1, ART1, ARV1, ARX, ASAP1, ASAP2, ASB14, ASB3, ASB7, ASCC2, ASCL4, ASGR2, ASIC1, ASPG, ASPH, ASPRV1, ASXL3, ATAD2B, ATCAY, ATF6, ATF7, ATF7IP, ATG13, ATOH8, ATOX1, ATP11A, ATP11B, ATP13A1, ATP1B4, ATP2A3, ATP5F1C, ATP5IF1, ATP5PO, ATP6AP1, ATP6AP1L, ATP6V0E2, ATP6V1A, ATP6V1B1, ATP8B1, ATP8B3, ATPAF2, ATR, ATXN2, ATXN3, ATXN7, ATXN7L1, ATXN8OS, AUNIP, AURKAIP1, AWAT2, AXIN1, AXIN2, AZIN2, B3GNT7, B4GALNT4, B4GALT4, B9D1, BAALC, BACE1, BAHCC1, BAIAP3, BANP, BBS9, BCAR3, BCAS3, BCAT1, BCL11B, BCL2L14, BDKRB1, BDNF, BEAN1, BEND7, BEST4, BFSP2, BICD1, BICDL1, BICRA, BIRC6, BIRC7, BLM, BLOC1S5-TXNDC5, BMP1, BMP2K, BMP8B, BOC, BOK, BPIFB1, BPIFB3, BRAT1, BRF1, BRI3BP, BRINP2, BRWD1, BTBD2, BTG4, BUB3, C10orf88, C11orf21, C11orf97, C12orf56, PRMT2IP, C15orf62, CLMB, C19orf25, C19orf47, C1orf159, C1QTNF12, C1R, C20orf203, C21orf58, C2CD2, C2CD4B, C3orf62, C3orf70, C4orf33, C5AR2, C8orf34, CA11, CA13, CABCOCO1, CACNA1B, CACNA1C, CACNA1E, CACNA1H (PMID 31601247)
- CACNA1I, CACNA2D4, CACNB4, CACNG3, CACNG4, CACUL1, CALCB, CALHM3, CAMK1D, CAMSAP3, CAMTA1, CAND2, CAPG, CAPN12, CAPN15, CAPN2, CAPS, CAPSL, CARINH, CARS1, CASC15, CASK, CASP4, CASZ1, CATSPER4, CAVIN2, CAVIN3, CBLB, CBLN2, CBX7, CBX8, CCDC106, CCDC110, CCDC12, CCDC124, CCDC14, CCDC140, CCDC148, CCDC158, CCDC171, CCDC197, CCDC28B, CCDC33, CCDC50, CCDC51, CCDC83, CCDC85C, CCDC88A, CCDC88B, CCDC88C, CCDC91, CCHCR1, CCL28, CCN4, CCN6, CCND2, CCNI2, CCNY, CCR6, CCSAP, CCSER1, CCT4, CCZ1P-OR7E38P, CD151, CD248, CD28, CD34, CD52, CD81, CD82, CD83, CDC25B, CDC34, CDC42EP3, CDC73, CDCA7L, CDCP1, CDH13, CDH20, CDH22, CDHR1, CDR2, CDR2L, CDX1, CECR2, CELF4, CELF6, CELSR1, CEMIP, CEMP1, CENPP, CENPV, CEP131, CEP164, CEP83, CEP97, CERS3, CERS4, CERT1, CETN1, CFAP100, CFAP210, CFAP46, CFAP74, CFAP77, CFAP97, CFAP99, CH25H, CHCHD6, CHD2, CHD6, CHEK2, CHERP, CHFR, CHI3L2, CHID1, CHLSN, CHML, CHRDL2, CHRNB1, CHRNB3, CHRNB4, CHRND, CHRNE, CHST1, CHST11, CHST15, CHSY1, CHSY3, CINP, CIT, CKMT2, CLCN3, CLCN7, CLDN11, CLDN15, CLDN2, CLEC11A, CLEC16A, CLEC4D, CLECL1, CLIC5, CLIP1, CLMN, CLMP, CLN8, CLPB, CLPS, CLTCL1, CLYBL (PMID 31601247)
- CMIP, CMTM4, CMTR1, CNGB1, CNGB3, CNN3, CNOT9, CNTNAP2, COA1, COBL, COG2, COG6, COG7, COL11A2, COL13A1, COL16A1, COL22A1, COL27A1, COL4A1, COL4A2, COL4A4, COL5A1, COL6A1, COL6A3, COL9A2, COLEC10, COLEC11, COMMD1, COMMD5, COPA, COPS3, COQ2, COQ3, CORO1C, CORO2B, CORO7, COXFA4L2, CPA1, CPEB1, CPLX1, CPNE2, CPS1, CPSF2, CPT1A, CR1, CR1L, CRACD, CRADD, CRAMP1, CRCP, CRIP2, CRMA, CRMP1, CRNDE, CRTC3, CRY2, CRYBG2, CRYGC, CSF1R, CSF2, CSGALNACT1, CSMD3, CSNK1A1L, CSNK1D, CSNK1G2, CSPP1, CSRP2, CSTA, CSTPP1, CTAG2, CTDSPL, CTDSPL2, CTIF, CTNNA3, CTRL, CTSA, CTSD, CTSK, CTSV, CTU2, CUBN, CUL4B, CUTA, CUX1, CUX2, CX3CR1, CXCL8, CYB5R2, CYBRD1, CYFIP2, CYLD, CYP19A1, CYP1B1-AS1, CYP27C1, CYP2C19, CYP2J2, CYP2U1, CYP4A22, CYTH1, DAAM1, DAOA, DBN1, DCAF1, DCAF8L2, DCBLD1, DCC, DCDC1, DCLK2, DCN, DCTN6, DCUN1D2, DDA1, DDIAS, DDR1, DDX19A, DDX42, DDX46, DDX47, DDX60L, DEF6, DENND2B, DENND3, DENND5B, DERL2, DGKD, DGKG, DGLUCY, DHX16, DHX29, DHX32, DHX35, DIDO1, DIP2C, DIRC3, DKK2, DLC1, DLG2, DLGAP1, DLK1, DMAP1, DMRT3, DMRTC2, DNA2, DNAAF5, DNAH3, DNAI4, DNAJB12, DNAJB14, DNAJB4, DNAJB8-AS1 (PMID 31601247)
- DNAJC10, DNAJC11, DNAJC16, DNAJC27-AS1, DNAJC3, DNAJC5B, DNAJC5G, DNASE2B, DNHD1, DNMBP, DNMT1, DOC2GP, DOCK1, DOCK10, DOCK2, DOCK6, DOCK7, DOHH, DOK2, DOP1A, DPF1, DPF3, DPP10, DPP6, DPPA2, DPY19L4, DQX1, DRC2, DSCAM, DSCAML1, DTX1, DUBR, DUSP13B, DUSP26, DUXA, DYNC2H1, DYRK1A, DYSF, DZIP1, EBF1, EBF2, ECH1, ECHDC2, ECHS1, EDAR, EEF1AKMT3, EEF1DP3, EEF1G, EEF2, EEIG2, EFCAB10, EFCAB6, EFCC1, EFHC1, EFHD1, EFNB1, EGFL7, EGFLAM, EGFR, EHD4, EHMT1, EHMT2, EIF2AK2, EIF2AK3, EIF2B3, EIF3IP1, EIF4A3, EIPR1, ELF2, ELOB, ELOVL3, ELOVL4, ELP2, EML1, EMP1, EMX2, ENDOU, ENGASE, ENOX1, ENOX2, ENPEP, ENTPD1, ENTPD8, ENTREP2, ENTREP3, EP400, EPAS1, EPB41L1, EPB41L5, EPHA1, EPHA8, EPHB2, EPS15, ERC2, ERGIC1, ERI2, ESR1, ESR2, ESYT3, ETAA1, ETNK1, ETS1, ETV4, EVA1C, EVI5, EXOC1, EXOC5, EXOC6B, EXOSC2, EXPH5, EXT1, EXT2, EXTL1, EYA2, F11, F13B, FAAP100, FABP5, FAM107A, FAM107B, FAM110D, FAM124A, FAM163A, FAM170B, FAM174A, FAM180A, FAM193A, FAM20C, FAM228A, FAM229B, FAM238C, FAM30A, FAM3C, FAM50B, FAM53B, FAR1, FBLN1, FBLN7, FBN3, FBRSL1, FBXL16, FBXL18, FBXL7, FBXL8, FBXO10, FBXO16, FBXO38, FBXO5, FBXW11, FBXW7 (PMID 31601247)
- FCGRT, FCHSD2, FCN3, FCRL3, FCRLA, FER1L6, FERMT3, FETUB, FEZ2, FEZF2, FGF12, FGF13, FGF16, FGF2, FGF23, FGF9, FGFR1, FGFR3, FGGY, FHIP1A, FHIP2A, FHL5, FHOD1, FIBCD1, FIG4, FIGN, FKBP15, FLI1, FLNA, FMNL2, FN1, FNBP4, FNDC1, FNIP1, FOXB1, FOXJ2, FOXK2, FOXN3, FRRS1, FRY, FSD1, FSTL4, FUT8, FYB1, FZD10, FZD3, GAB2, GABBR1, GABBR2, GABRG3, GAK, GAL3ST1, GALK1, GALNT1, GALNT13, GALNT18, GALNT2, GALNT4, GALR1, GARRE1, GAS5, GATA5, GATAD2A, GATD1, GBE1, GCNT7, GDPD2, GDPD5, GEMIN6, GFPT2, GHR, GIGYF1, GIMAP1-GIMAP5, GIP, GIT2, GJA1, GJB2, GLB1L, GLE1, GLI3, GLI4, GLIPR1, GLIS1, GLIS3, GLMN, GLP1R, GLS, GLT1D1, GMCL1, GMDS, GMFB, GNA15, GNAS, GNG12-AS1, GNG4, GNL1, GNL3, GOLGA3, GOLM2, GOLT1B, GOT1L1, GPAT4, GPATCH2, GPHA2, GPR108, GPR143, GPR160, GPR161, GPR176, GPR45, GPR55, GPR68, GPRASP3, GPRIN2, GPT, GPX3, GREM2, GRHL3, GRIA2, GRIK2, GRIK4, GRINA, GRIP2, GRK2, GRK5, GRK7, GRM3, GRM5, GRM7, GRM8, GSDMD, GSK3B, GSKIP, GSN, GSTCD, GSX2, GTF2IRD1, GTF3C1, GTF3C6, GTPBP1, GUK1, GUSBP11, GXYLT2, H2AC1, H2BC12, H2BW1, H4C3, HACD2, HAND2, HAT1 (PMID 31601247)
- HAUS3, HBP1, HCG17, HCG4B, HDAC4, HDGFL2, HDLBP, HECTD4, HECW1, HEPACAM2, HERC3, HERPUD2, HEXB, HEXD, HEXIM2, HEYL, HGS, HID1, HIF1AN, HIP1, HIPK2, HLA-DMA, HLA-DPB2, HLF, HMG20A, HMGXB3, HNF1A-AS1, HNRNPM, HNRNPUL1, HOOK2, HOTAIR, HOXA10-AS, HOXA2, HOXA5, HOXA6, HOXD4, HPCAL4, HPN-AS1, HR, HRG, HRH1, HRK, HS3ST2, HS3ST3A1, HSD17B7, HTR2B, HTR3A, HTR3D, HTR7, HTT, HUWE1, HYAL2, HYCC2, IBA57, ICE1, ID3, IDE, IFIT2, IFIT3, IFITM1, IFITM10, IFT140, IFT56, IGBP1, IGF1, IGF2BP2, IGFALS, IGFL2, IGHMBP2, IGSF11, IGSF21, IGSF3, IGSF6, IL16, IL17D, IL17RD, IL17REL, IL18, IL2RA, IL36A, IL4, IL5, IL5RA, IL6ST, IL7R, IMMP2L, INCENP, INHBA-AS1, INPP4A, INPP5E, INPP5F, INSC, INSL6, INSR, INTS1, IPO4, IPPK, IQCE, IQCF1, IQSEC1, IQUB, IRF1, IRF4, IRF8, IRS2, IRX4, ISG20, ITGA1, ITGA2, ITGA4, ITGA9, ITGAL, ITGB5, ITIH1, ITIH3, ITPK1, ITPKB, ITPR1, ITPR3, IZUMO2, JAKMIP1, JAKMIP3, JAML, JDP2, JMJD1C, JMJD8, JPH1, JPH3, JPH4, JUP, KALRN, KANK2, KANK4, KAT6A, KAT6B, KATNA1, KBTBD4, KCNA4, KCNB2, KCNC1, KCND3, KCNE3, KCNG4, KCNH2, KCNK2, KCNK9, KCNMA1, KCNMB2, KCNN4, KCNQ1 (PMID 31601247)
- KCP, KDM2B, KDM4B, KDM7A, KHDRBS3, KIAA0319L, KIAA0930, KIAA1143, KIAA1549L, KIAA1614, KIF1A, KIF1B, KIF20B, KIF26B, KIF2C, KIF3B, KIF5A, KIF6, KIF7, KIF9, KIFAP3, KIFC1, KIT, KIZ, KLF13, KLF15, KLF17, KLF9, KLHL13, KLHL25, KLHL29, KLHL31, KLHL32, KLHL33, KLHL38, KMO, KMT5B, KNDC1, KREMEN1, KRT6A, KRT73, KRT74, KRT81, KRTAP10-3, KRTAP19-8, KRTAP24-1, KRTAP4-9, KYAT1, L2HGDH, LACTB2-AS1, LAD1, LAMC1, LARP6, LBHD1, LBP, LBR, LCE3E, LCN1, LCN10, LCP1, LDAH, LEMD2, LEPR, LETR1, LHX6, LIMK1, LIMS1, LIN28A, LIN28B-AS1, LINC00159, LINC00189, LINC00200, LINC00208, LINC00293, LINC00299, LINC00312, LINC00327, LINC00381, LINC00423, LINC00443, LINC00466, LINC00473, LINC00502, LINC00511, LINC00578, LINC00592, LINC00607, LINC00615, LINC00616, LINC00620, LINC00640, LINC00673, LINC00871, LINC00899, LINC00911, LINC00989, LINC01107, LINC01124, LINC01140, LINC01277, LINC01300, LINC01501, LINC01569, LINC01619, LINC01623, LINC02026, LINC02112, LINC02153, LINC02346, LINC02610, LINC02774, LINC-PINT, LIPA, LLGL2, LMAN2L, LMBRD1, LMBRD2, LMF1, LMNTD2, LMO2, LNPEP, LNX1, LOXHD1, LOXL4, LPAR4, LPGAT1, LPIN1, LPL, LPP, LRIG1, LRMDA, LRP1, LRP8, LRRC23, LRRC27, LRRC31, LRRC4B, LRRC4C, LRRC52-AS1, LRRC66, LRRC77P, LRRC8B, LRRC8D, LRRFIP1, LRRK2, LRRN1, LSR, LST1, LTBP3, LTBP4 (PMID 31601247)
- LTF, LTN1, LTO1, LUM, LUZP6, LY6G6C, LY6K, LYPD1, LYPD6, LYRM2, LYRM4, LZTS2, MACC1, MACF1, MACROD1, MACROH2A1, MADD, MAEA, MAG, MAGEA1, MAGEC2, MAGEL2, MAN2B1, MAN2B2, MAN2C1, MAOB, MAP2K1, MAP2K5, MAP2K7, MAP3K4, MAPK15, MAPK1IP1L, MAPKAPK2, MAPRE1, MAPT, MARF1, MARVELD1, MAST2, MATCAP2, MAU2, MB21D2, MC2R, MC5R, MCF2L, MCHR1, MCM7, MCPH1, MCU, MDFIC, MDM4, MDS2, ME3, MECR, MED14, MED16, MED26, MED27, MED9, MEF2D, MEG9, MELK, MEOX2, METAP2, MEX3B, MFAP2, MFSD2B, MGA, MGAT1, MGLL, MIA, MIB2, MICAL1, MICAL2, MICAL3, MICALL2, MINDY3, MINK1, MIR100HG, MIR124-1HG, MIR137HG, MIR142, MIR186, MIR196A1, MIR211, MIR219B, MIR2276, MIR30B, MIR3184, MIR33A, MIR33B, MIR365B, MIR4294, MIR4319, MIR4673, MIR4687, MIR4749, MIR4763, MIR493, MIR5093, MIR548H4, MIR554, MIR563, MIR608, MIR888, MIR922, MKNK1-AS1, MLANA, MLLT3, MLNR, MLXIP, MLYCD, MME, MMP11, MMP15, MMP16, MMP2, MMP25, MMP9, MN1, MNAT1, MNT, MOG, MOGAT3, MOK, MORC3, MORN1, MORN3, MOV10L1, MPP1, MPRIP, MRAP2, MRC2, MROH1, MRPL14, MRPL18, MRPL3, MRPL41, MRTO4, MSC, MSH2, MSI1, MSI2, MSMB, MSN, MSRA, MSRB2, MSS51, MST1R, MT1A, MTHFD1 (PMID 31601247)
- MTMR12, MTMR3, MUC1, MUC21, MUC6, MUS81, MUTYH, MVB12B, MVD, MX1, MXRA8, MYBPC1, MYH9, MYL3, MYLK, MYLK2, MYLK3, MYO15A, MYO16, MYO18A, MYO1D, MYO1H, MYO5A, MYO5B, MYO7B, MYO9A, MYOCD, MYOM3, MYORG, MYPN, MYRIP, MZB1, N4BP1, NAA16, NACC2, NADK, NADK2, NALCN-AS1, NAT1, NAT2, NAV1, NAV2, NBEAL2, NBPF8, NCAPG2, NCEH1, NCOA1, NCOA4, NCOR2, NCR3, NDST3, NDUFA3, NDUFAF8, NDUFB10, NDUFS4, NDUFS7, NECAB1, NECAB3, NECTIN2, NEDD9, NEK10, NEUROG1, NF1, NFAM1, NFATC1, NFATC2, NFATC2IP, NFATC3, NFKB1, NFKBIB, NGB, NGEF, NHLH1, NHLRC2, NHS, NHSL2, NIBAN2, NID1, NINJ2, NIPAL3, NKAIN1, NKAPL, NKD1, NKX2-3, NLGN1, NLGN2, NLGN3, NLRC4, NLRC5, NLRP1, NLRP9, NLRX1, NMD3, NME4, NOL4L, NOM1, NOP2, NOP9, NOS3, NPAS3, NPFFR2, NPHP4, NPL, NPSR1, NPTXR, NR2E1, NR2E3, NR2F2-AS1, NR4A1, NRM, NRXN2, NTHL1, NTN3, NTNG2, NUCB1, NUDT13, NUMA1, NUP43, NUP88, NUPR1, NXF1, NXPE3, NYX, OAF, OAS1, OBSCN, ODC1, OFD1, OLFML2B, ONECUT3, OPALIN, OPN4, OPRD1, OPRL1, OPTC, OR10H5, OR11H4, OR1C1, OR2AE1, OR2T12, OR4D2, OR4K5, OR4X2, OR52M1, OR5AN1, OR6C76, OR8B4, OR8U8, OR9Q2, ORMDL1 (PMID 31601247)
